Pathway figure: Biosynthesis of lyso-PAF and PAF via the remodelling pathway
Paper: VEGF stimulation of endothelial cell PAF synthesis is mediated by group V 14 kDa secretory phospholipase A2. Pascal N Bernatchez, et al. Br J Pharmacol. 2001 Sep;134(1):197-205. PMC1572915, F2
Text mining of the figure suggests these Homo sapiens genes: COCH

Caption: Biosynthesis of lyso-PAF and PAF via the remodelling pathway. The initial hydrolysis of the acyl moiety of alkylacylglycerophosphocholine to form lyso-PAF and arachidonic acid (AA) can be catalyzed by the action of a direct phospholipase A2 (PLA2) or a CoA-independent transacylase (CoA-IT). Lyso-plasmalogen and other lyso-glycerophospholipids can act as the acyl acceptor in the CoA-independent transacylase type of reaction. The lyso-PAF is then converted to PAF by the acetyl-CoA:lyso-PAF acetyltransferase. Above, are the names of selective inhibitors used to identify the enzymes involved in VEGF-mediated PAF synthesis upon remodelling pathway activation. R=(CH2)n-CH3 where n=15 to 17 and R′=(CH2)2N+(CH3)3.
